Text mining of the figure suggests these Homo sapiens genes: GATA1

Caption: Proposed signaling pathway indicating that C10 induces apoptosis and inhibits proliferation, metastasis, and invasion in PC3 cells. Red line: inhibition; Green line: activation; the red dotted line indicates an uncertain relationship.
Paper: Fli-1 Activation through Targeted Promoter Activity Regulation Using a Novel 3’, 5’-diprenylated Chalcone Inhibits Growth and Metastasis of Prostate Cancer Cells. Youfen Ma, et al. Int J Mol Sci. 2020 Mar;21(6):2216. PMC7139342, F8
Pathway figure: Proposed signaling pathway indicating that C10 induces apoptosis and inhibits proliferation, metastasis, and invasion in PC3 cells
